eburicol (cpd40252) in ModelSEED biochemistry

formula C31H52O, charge 0; SMILES C=C(CC[C@@H](C)[C@H]1CC[C@@]2(C)C3=C(CC[C@]12C)[C@@]1(C)CC[C@H](O)C(C)(C)[C@@H]1CC3)C(C)C; InChIKey XJLZCPIILZRCPS-ANMPWZFDSA-N

Synonyms: (3beta)-24-methylidenelanost-8-en-3-ol; 24-Methylene-24,25-dihydrolanosterol; 24-Methylenelanost-8-en-3beta-ol; 24-methylene-24-dihydrolanosterol; 24-methylidenelanost-8-en-3beta-ol; Obtusifoldienol

MetaCyc CPD-22227; ChEBI 70315

Consumed in:
- S-Adenosyl-homocysteine + H+ + eburicol => S-Adenosyl-L-methionine + Lanosterol (rxn53343)
- S-Adenosyl-L-methionine + eburicol <=> S-Adenosyl-homocysteine + H+ + (24Z)-ethylidenelanosterol (rxn53822)